Estradiol
Caenorhabditis elegans, Comparative Toxicogenomics Database, MeSH D004958

Estradiol results in decreased expression of mRNA:
- nhr-119, nhr-140, nhr-171, nhr-194, nhr-210, nhr-214, nhr-246, nhr-261, nhr-59, unc-55 (PMID 21676746)

Estradiol results in increased expression of mRNA:
- nhr-47 (PMID 21676746)
